Left side:
- 3-oxo-(15Z)-tetracosenoyl-CoA [(15Z)-3-oxotetracosenoyl-CoA(4−)]: CHEBI:74071; formula C45H74N7O18P3S, charge -4; SMILES CCCCCCCC/C=C\CCCCCCCCCCCC(=O)CC(=O)SCCNC(=O)CCNC(=O)[C@H](O)C(C)(C)COP(=O)([O-])OP(=O)([O-])OC[C@H]1O[C@@H](n2cnc3c(N)ncnc32)[C@H](O)[C@@H]1OP(=O)([O-])[O-]
- CoA [coenzyme A(4−)]: CHEBI:57287; formula C21H32N7O16P3S, charge -4; SMILES CC(C)(COP(=O)([O-])OP(=O)([O-])OC[C@H]1O[C@@H](n2cnc3c(N)ncnc32)[C@H](O)[C@@H]1OP(=O)([O-])[O-])[C@@H](O)C(=O)NCCC(=O)NCCS
Right side:
- (13Z)-docosenoyl-CoA [erucoyl-CoA(4−)]: CHEBI:74068; formula C43H72N7O17P3S, charge -4; SMILES CCCCCCCC/C=C\CCCCCCCCCCCC(=O)SCCNC(=O)CCNC(=O)[C@H](O)C(C)(C)COP(=O)([O-])OP(=O)([O-])OC[C@H]1O[C@@H](n2cnc3c(N)ncnc32)[C@H](O)[C@@H]1OP(=O)([O-])[O-]
- acetyl-CoA [acetyl-CoA(4−)]: CHEBI:57288; formula C23H34N7O17P3S, charge -4; SMILES CC(=O)SCCNC(=O)CCNC(=O)[C@H](O)C(C)(C)COP(=O)([O-])OP(=O)([O-])OC[C@H]1O[C@@H](n2cnc3c(N)ncnc32)[C@H](O)[C@@H]1OP(=O)([O-])[O-]
Reaction SMILES (left to right): CCCCCCCC/C=C\CCCCCCCCCCCC(=O)CC(=O)SCCNC(=O)CCNC(=O)[C@H](O)C(C)(C)COP(=O)([O-])OP(=O)([O-])OC[C@H]1O[C@@H](N2C=NC3=C2N=CN=C3N)[C@H](O)[C@@H]1OP(=O)([O-])[O-].CC(C)(COP(=O)([O-])OP(=O)([O-])OC[C@H]1O[C@@H](N2C=NC3=C2N=CN=C3N)[C@H](O)[C@@H]1OP(=O)([O-])[O-])[C@@H](O)C(=O)NCCC(=O)NCCS>>CCCCCCCC/C=C\CCCCCCCCCCCC(=O)SCCNC(=O)CCNC(=O)[C@H](O)C(C)(C)COP(=O)([O-])OP(=O)([O-])OC[C@H]1O[C@@H](N2C=NC3=C2N=CN=C3N)[C@H](O)[C@@H]1OP(=O)([O-])[O-].CC(=O)SCCNC(=O)CCNC(=O)[C@H](O)C(C)(C)COP(=O)([O-])OP(=O)([O-])OC[C@H]1O[C@@H](N2C=NC3=C2N=CN=C3N)[C@H](O)[C@@H]1OP(=O)([O-])[O-]
Status: preliminary, chemically balanced.

Enzymes curated in Swiss-Prot (5 proteins, 3 organisms):
- Homo sapiens (Human): ACAA1, 3-ketoacyl-CoA thiolase, peroxisomal (P09110; physiological direction left-to-right; curator inference; PMID:11734571)
- Mus musculus (Mouse): Acaa1b, 3-ketoacyl-CoA thiolase B, peroxisomal (Q8VCH0; physiological direction left-to-right; by similarity); Acaa1a, 3-ketoacyl-CoA thiolase A, peroxisomal (Q921H8; physiological direction left-to-right; by similarity)
- Rattus norvegicus (Rat): Acaa1b, 3-ketoacyl-CoA thiolase B, peroxisomal (P07871; physiological direction left-to-right; by similarity); Acaa1a, 3-ketoacyl-CoA thiolase A, peroxisomal (P21775; physiological direction left-to-right; by similarity)

Literature: PMID:35951481

These participants make up RHEA:83083: 3-oxo-(15Z)-tetracosenoyl-CoA + CoA = (13Z)-docosenoyl-CoA + acetyl-CoA
Gene Ontology function: GO:0003988 acetyl-CoA C-acyltransferase activity
Comment: Inferred from experimental evidence in parent RHEA:21564.
Specific form of: a very long-chain fatty acyl-CoA + acetyl-CoA = a very-long-chain 3-oxoacyl-CoA + CoA (RHEA:78895)
